Equation: CMP + H2O = cytosine + D-ribose 5-phosphate
Participants:
- CMP [cytidine 5'-monophosphate(2−)]: CHEBI:60377; formula C9H12N3O8P, charge -2; SMILES Nc1ccn([C@@H]2O[C@H](COP(=O)([O-])[O-])[C@@H](O)[C@H]2O)c(=O)n1
- H2O [water]: CHEBI:15377; formula H2O, charge 0; SMILES O
- cytosine: CHEBI:16040; formula C4H5N3O, charge 0; SMILES Nc1cc[nH]c(=O)n1
- D-ribose 5-phosphate [D-ribofuranose 5-phosphate(2−)]: CHEBI:78346; formula C5H9O8P, charge -2; SMILES O=P([O-])([O-])OC[C@H]1OC(O)[C@H](O)[C@@H]1O
Reaction SMILES (left to right): NC1=NC(=O)N([C@@H]2O[C@H](COP(=O)([O-])[O-])[C@@H](O)[C@H]2O)C=C1.[H]O[H]>>NC1=NC(=O)NC=C1.O=P([O-])([O-])OC[C@H]1OC(O)[C@H](O)[C@@H]1O
Status: approved, chemically balanced.
Specific form of: a pyrimidine ribonucleoside 5'-phosphate + H2O = a pyrimidine nucleobase + D-ribose 5-phosphate (RHEA:13425)

Enzymes curated in Swiss-Prot (4 proteins, 4 organisms):
- Escherichia coli (strain K12): ppnN (P0ADR8; experimental; PMID:27941785)
- Escherichia coli O157:H7: ppnN (P0ADS0; by similarity)
- Escherichia coli O6:H1 (strain CFT073 / ATCC 700928 / UPEC): ppnN (P0ADR9; by similarity)
- Shigella flexneri: ppnN (P0ADS1; by similarity)

Literature: PMID:27941785

Enzyme classification: EC 3.2.2.10, pyrimidine-5'-nucleotide nucleosidase
Gene Ontology function: GO:0047405 pyrimidine-5'-nucleotide nucleosidase activity
Cross-references: MetaCyc RXN-14065; KEGG R00510
Comment: Published in: Imada, A. Degradation of pyrimidine nucleotides by enzyme systems of Streptomyces. II. Pyrimidine 5′-nucleotide phosphoribo(deoxyribo) hydrolase of Streptomyces virginiae. J. Gen. Appl. Microbiol. 13 (1967) 267–278.
Rhea entry RHEA:30075.
